Terpenoids biosynthesis by subcellular engineering (A–D), and cell-free terpenoids biosynthesis (E)
Production of Terpenoids by Synthetic Biology Approaches. Caizhe Zhang, et al. Front Bioeng Biotechnol. 2020;8:347. PMC7193017, F1

Overview of terpenoids biosynthesis by subcellular engineering (A–D), and cell-free terpenoids biosynthesis (E). Yeast cells contain various subcellular organelles (e.g., mitochondria, endoplasmic reticulum, etc.) which provide beneficial circumstances for different terpenoids biosynthetic pathways. Cell-free biosynthesis systems by in vitro reconstructing the entire biosynthetic pathway is another efficient solution for terpenoid production. PDH, pyruvate dehydrogenase; IDI, isopentenyl diphosphate isomerase; FPS, farnesyl diphosphate synthase; GES, geraniol synthase; PAH, phosphatidic acid phosphatase; ACS, acetyl-CoA synthetase; ACL, ATP-dependent citrate lyase; ERG20, farnesyl diphosphate synthase; ERG9, squalene synthase; NADH-HMGR, NADH-specific HMG-CoA reductase.
